Drug: Seralutinib (USAN/INN)
KEGG drug D12002

Properties:
Formula: C27H27N5O3
Exact mass: 469.2114
Mol weight: 469.53

Efficacy:
Receptor tyrosine kinase inhibitor

Targets:
PDGFR

Class:
Antineoplastic
DG01918  Tyrosine kinase inhibitor
DG01917  Receptor tyrosine kinase inhibitor

Classification:
Drug groups > Antineoplastic > DG01918  Tyrosine kinase inhibitor > DG01917  Receptor tyrosine kinase inhibitor
Target-based classification of drugs > Protein kinases > Receptor tyrosine kinases (RTK) > PDGFR family > PDGFR

Comment:
Treatment of pulmonary arterial hypertension

Cross-references:
CAS: 1619931-27-9
PubChem: 497620415
